CDP-diacylglycerol biosynthesis in Xanthomonas campestris pv. campestris (strain ATCC 33913 / DSM 3586 / NCPPB 528 / LMG 568 / P 25)

Class: Phospholipid metabolism

Sub-pathway: CDP-diacylglycerol from sn-glycerol 3-phosphate
Step 1 of 3: Glycerol-3-phosphate acyltransferase, gene plsB (XCC4128), UniProt Q8P3E3, EC 2.3.1.15
  sn-glycerol 3-phosphate + an acyl-CoA = a 1-acyl-sn-glycero-3-phosphate + CoA [RHEA:15325]
  Location: Cell inner membrane; Peripheral membrane protein; Cytoplasmic side
